TSC1+TSC2 complex Phosphorylated

Organism: Homo sapiens
Cofactors: Phosphate, Phosphate

Reactions it takes part in:
TSC1+TSC2 complex => TSC1+TSC2 complex Phosphorylated

Subunits:
Hamartin (TSC1, UniProt Q92574). In complex with TSC2, inhibits the nutrient-mediated or growth factor-stimulated phosphorylation of S6K1 and EIF4EBP1 by negatively regulating mTORC1 signaling (PubMed:12271141, PubMed:28215400). Seems not to be required for TSC2 GAP activity towards RHEB (PubMed:15340059). Implicated as a tumor suppressor. Involved in microtubule-mediated protein transport, but this seems to be due to unregulated mTOR signaling (By similarity). Acts as a co-chaperone for HSP90AA1 facilitating HSP90AA1 chaperoning of protein clients such as kinases, TSC2 and glucocorticoid receptor NR3C1 (PubMed:29127155). Increases ATP binding to HSP90AA1 and inhibits HSP90AA1 ATPase activity (PubMed:29127155). Competes with the activating co-chaperone AHSA1 for binding to HSP90AA1, thereby providing a reciprocal regulatory mechanism for chaperoning of client proteins (PubMed:29127155). Recruits TSC2 to HSP90AA1 and stabilizes TSC2 by preventing the interaction between TSC2 and ubiquitin ligase HERC1 (PubMed:16464865, PubMed:29127155).
Tuberin (TSC2, UniProt P49815)